SBML model, repository egonw/lipidmaps-wp-curation: WP4722

Publication: PMID 25415055, PMID 20923771

This pathway is inspired by the Lipidmaps>Glycerolipids and Glycerophospholipids Pathways expended pathway display [https://lipidmaps.org/resources/pathways/vanted.php]. Glycerolipids are composed of mono-, di-, and tri-substituted glycerols, which all function as energy storage. Glycerophospholipids are also based on glycerol phospholipids, and serve as the main component of biological membranes. This pathway was inferred from Mus musculus pathway [WP4345_106451.gpml] with a 95.0% conversion rate. New PW, homology converted
[-:-] Miriam data (PUBMED: 25415055) for d9a0a already exists. Ignoring... [-:-] Miriam data (PUBMED: 25415055) for d9a0a already exists. Ignoring... [-:-] Miriam data (PUBMED: 25415055) for edfce already exists. Ignoring... [-:-] Miriam data (PUBMED: 25415055) for edfce already exists. Ignoring...


Species
- f89c3: symbol species_0; initial 0
- Etn: symbol species_1; initial 0; PubChem 700
- CDIPT: symbol species_2; initial 0; Ensembl ENSG00000103502. Homology Mapping from Mus musculus to Homo sapiens: Original ID = L:52858
- 38:0 chain: symbol species_3; initial 0
- PCYT2: symbol species_4; initial 0; Ensembl ENSG00000185813. Homology Mapping from Mus musculus to Homo sapiens: Original ID = L:68671
- PI: symbol species_5; initial 0
- CDP-DAG: symbol species_6; initial 0
- CoA(18:0): symbol species_7; initial 0; cas 362-66-3. AKA "Coenzyme A, S-​octadecanoate"
- CoA(18:1): symbol species_8; initial 0
- LPG: symbol species_9; initial 0. AKA "Lysyl-phosphatidylglycerol" (not part of LipidMaps ontology)
- PE: symbol species_10; initial 0
- Choline: symbol species_11; initial 0; PubChem 305
- GPAM: symbol species_12; initial 0; Ensembl ENSG00000119927. Homology Mapping from Mus musculus to Homo sapiens: Original ID = L:14732
- 1-acyl-PE: symbol species_13; initial 0
- PS: symbol species_14; initial 0
- TAG: symbol species_15; initial 0
- CRLS1: symbol species_16; initial 0; Ensembl ENSG00000088766. Homology Mapping from Mus musculus to Homo sapiens: Original ID = L:66586
- CoA(16:0): symbol species_17; initial 0; cas 1763-10-6. AKA "Coenzyme A, S-​hexadecanoate"
- PTDSS1: symbol species_18; initial 0; Ensembl ENSG00000156471. Homology Mapping from Mus musculus to Homo sapiens: Original ID = L:19210
- Acyl-CoA: symbol species_19; initial 0
- GPAT4: symbol species_20; initial 0; Ensembl ENSG00000158669. Homology Mapping from Mus musculus to Homo sapiens: Original ID = L:102247
- Choline-P: symbol species_21; initial 0; PubChem 135437
- PISD: symbol species_22; initial 0; Ensembl ENSG00000241878. Homology Mapping from Mus musculus to Homo sapiens: Original ID = L:320951
- CoA(20:4): symbol species_23; initial 0
- CoA(16:0): symbol species_24; initial 0; cas 1763-10-6. AKA "Coenzyme A, S-​hexadecanoate"
- 36:0 chain: symbol species_25; initial 0
- 1-acyl-LPA: symbol species_26; initial 0. aka 1-acyl-sn-glycero-3-phosphate , 1-acylglycerophosphate, lysophosphatic acid
- CoA(18:0): symbol species_27; initial 0; cas 362-66-3. AKA "Coenzyme A, S-​octadecanoate"
- 34:0 chain: symbol species_28; initial 0
- CDS1: symbol species_29; initial 0; Ensembl ENSG00000163624. Homology Mapping from Mus musculus to Homo sapiens: Original ID = L:74596
- LPC: symbol species_30; initial 0. AKA "1-acyl-sn-glycero-3-phosphocholine"
- LCL: symbol species_31; initial 0. AKA "Lyso-cardiolipin",(not part of LipidMaps ontology)
- DAG: symbol species_32; initial 0
- PGP: symbol species_33; initial 0
- CDP-Etn: symbol species_34; initial 0; PubChem 123727
- DGAT1: symbol species_35; initial 0; Ensembl ENSG00000185000. Homology Mapping from Mus musculus to Homo sapiens: Original ID = L:13350
- PLA2G1B: symbol species_36; initial 0; Ensembl ENSG00000170890. Homology Mapping from Mus musculus to Homo sapiens: Original ID = L:18778
- PC: symbol species_37; initial 0
- CHKB: symbol species_38; initial 0; Ensembl ENSG00000100288. Homology Mapping from Mus musculus to Homo sapiens: Original ID = L:12651
- PLD1: symbol species_39; initial 0; Ensembl ENSG00000075651. Homology Mapping from Mus musculus to Homo sapiens: Original ID = L:18805
- PA: symbol species_40; initial 0. aka phosphatidic acid
- PG: symbol species_41; initial 0
- 38:4 chain: symbol species_42; initial 0
- CoA(20:0): symbol species_43; initial 0; cas 15895-27-9. AKA "Coenzyme A, S-​eicosanoate"
- PPap2a: symbol species_44; initial 0. No homologues found for original id L:19012
- PNPLA2: symbol species_45; initial 0; Ensembl ENSG00000177666. Homology Mapping from Mus musculus to Homo sapiens: Original ID = L:66853
- CoA(18:0): symbol species_46; initial 0; cas 362-66-3. AKA "Coenzyme A, S-​octadecanoate"
- Glycerol-3-P: symbol species_47; initial 0; PubChem 439162
- CoA(18:0): symbol species_48; initial 0; cas 362-66-3. AKA "Coenzyme A, S-​octadecanoate"
- PE-Me: symbol species_49; initial 0
- CoA(16:0): symbol species_50; initial 0; cas 1763-10-6. AKA "Coenzyme A, S-​hexadecanoate"
- 36:1 chain: symbol species_51; initial 0
- c58bf: symbol species_52; initial 0
- PEMT: symbol species_53; initial 0; Ensembl ENSG00000133027. Homology Mapping from Mus musculus to Homo sapiens: Original ID = L:18618
- LPI: symbol species_54; initial 0. AKA "Lysophosphatidylinositol" (not part of LipidMaps ontology)
- PCYT1A: symbol species_55; initial 0; Ensembl ENSG00000161217. Homology Mapping from Mus musculus to Homo sapiens: Original ID = L:13026
- 34:1 chain: symbol species_56; initial 0
- PNPLA3: symbol species_57; initial 0; Ensembl ENSG00000100344. Homology Mapping from Mus musculus to Homo sapiens: Original ID = L:116939
- CDP-Choline: symbol species_58; initial 0; PubChem 13804
- PE-Me2: symbol species_59; initial 0
- CL: symbol species_60; initial 0
- CoA(18:1): symbol species_61; initial 0
- PTDSS2: symbol species_62; initial 0; Ensembl ENSG00000174915. Homology Mapping from Mus musculus to Homo sapiens: Original ID = L:27388
- CoA(20:1): symbol species_63; initial 0
- LPE: symbol species_64; initial 0. AKA "1-acyl-sn-glycero-3-phosphoethanolamine"
- DGAT2: symbol species_65; initial 0; Ensembl ENSG00000062282. Homology Mapping from Mus musculus to Homo sapiens: Original ID = L:67800
- 1-acyl-LPC: symbol species_66; initial 0
- CoA(16:0): symbol species_67; initial 0; cas 1763-10-6. AKA "Coenzyme A, S-​hexadecanoate"
- 2-acyl-PA: symbol species_68; initial 0
- CoA: symbol species_69; initial 0; CHEBI:15346
- 32:1 chain: symbol species_70; initial 0
- CoA(18:0): symbol species_71; initial 0; cas 362-66-3. AKA "Coenzyme A, S-​octadecanoate"
- DGKZ: symbol species_72; initial 0; Ensembl ENSG00000149091. Homology Mapping from Mus musculus to Homo sapiens: Original ID = L:104418
- CoA(16:0): symbol species_73; initial 0; cas 1763-10-6. AKA "Coenzyme A, S-​hexadecanoate"
- LPS: symbol species_74; initial 0. AKA "1-acyl-sn-glycero-3-phospho-serine",(not part of LipidMaps ontology)
- Etn-P: symbol species_75; initial 0; PubChem 1015
- CHPT1: symbol species_76; initial 0; Ensembl ENSG00000111666. Homology Mapping from Mus musculus to Homo sapiens: Original ID = L:212862
- 36:1 chain: symbol species_77; initial 0
- CoA(18:0): symbol species_78; initial 0; cas 362-66-3. AKA "Coenzyme A, S-​octadecanoate"
- CoA(18:0): symbol species_79; initial 0; cas 362-66-3. AKA "Coenzyme A, S-​octadecanoate"
- CoA(16:1): symbol species_80; initial 0. Position of double bond is unclear.
- ETNK1: symbol species_81; initial 0; Ensembl ENSG00000139163. Homology Mapping from Mus musculus to Homo sapiens: Original ID = L:75320
- AGPAT4: symbol species_82; initial 0; Ensembl ENSG00000026652. Homology Mapping from Mus musculus to Homo sapiens: Original ID = L:68262
- 32:0 chain: symbol species_83; initial 0

Reactions
1. e3da9 (biochemical reaction): LPC => PC
2. e710b (biochemical reaction): Etn-P => Etn
   catalyst: ETNK1
3. fa2a7 (biochemical reaction): PG => LPG
4. ce306 (biochemical reaction): 2-acyl-PA => PA
5. a80a9 (biochemical reaction): Choline => Choline-P
   catalyst: CHKB
6. c2905 (biochemical reaction): Choline-P => CDP-Choline
   catalyst: PCYT1A
7. d04d1 (biochemical reaction): Glycerol-3-P => 2-acyl-PA
   catalyst: PNPLA3
8. a87fe (biochemical reaction): LCL => CL
9. dafdc (biochemical reaction): PA => DAG
   catalyst: PPap2a
   PMID 25415055
10. bcb3c (biochemical reaction): PE-Me2 => PC
11. a8cb1 (biochemical reaction): PE => CDP-Etn
12. dc867 (biochemical reaction): PE => PE-Me
   catalyst: PEMT
13. fdb13 (biochemical reaction): DAG + CDP-Choline => PC
   catalyst: CHPT1
   PMID 25415055
14. d7bfc (biochemical reaction): PC => 1-acyl-LPC
   catalyst: PLA2G1B
15. e8904 (biochemical reaction): DAG => PA
   catalyst: DGKZ
16. d6482 (biochemical reaction): PE => LPE
17. e5ae5 (biochemical reaction): PS => PE
   catalyst: PISD
   PMID 25415055
18. id5cedd14d (biochemical reaction): PE => 1-acyl-PE
   catalyst: PLA2G1B
19. id9cbda44d (biochemical reaction): PC => PE
   PMID 25415055
20. b39d7 (biochemical reaction): CDP-Etn => Etn-P
   catalyst: PCYT2
21. a47ba (biochemical reaction): TAG => DAG
   catalyst: PNPLA2
22. id23cf0863 (biochemical reaction): PI => LPI
23. fdce2 (biochemical reaction): PE => PS
   catalyst: PTDSS2
   PMID 25415055
24. a07e3 (biochemical reaction): PC => LPC
25. d867b (biochemical reaction): PG + CDP-DAG => CL
   catalyst: CRLS1
   PMID 25415055
26. d6cf7 (biochemical reaction): PA => CDP-DAG
   catalyst: CDS1
   PMID 25415055
27. bf341 (biochemical reaction): DAG => TAG
   catalyst: c58bf
28. id56263d38 (biochemical reaction): CDP-DAG => PG
   PMID 25415055
29. bc274 (biochemical reaction): PC => PA + Choline
   catalyst: PLD1
30. b4570 (biochemical reaction): PE => PA
31. edfce (biochemical reaction): Glycerol-3-P + Acyl-CoA => 1-acyl-LPA + CoA
   catalyst: GPAM
   PMID 25415055
32. dbec8 (biochemical reaction): LPI => PI
33. b6cd1 (biochemical reaction): LPE => PE
34. b00fb (biochemical reaction): LPS => PS
35. b60ad (biochemical reaction): CDP-DAG => PGP
36. bd479 (biochemical reaction): CL => LCL
37. b04b9 (biochemical reaction): CDP-DAG => PI
   catalyst: CDIPT
   PMID 25415055
38. b3e27 (biochemical reaction): PS => LPS
39. ab14d (biochemical reaction): PE-Me => PE-Me2
40. c23fe (biochemical reaction): PGP => PG
41. e7004 (biochemical reaction): PC => PS
   catalyst: PTDSS1
   PMID 25415055
42. d9a0a (biochemical reaction): 1-acyl-LPA + Acyl-CoA => PA + CoA
   catalyst: f89c3
   PMID 25415055
43. a10e4 (biochemical reaction): LPG => PG